3,5,7,9,11,13,15-Heptaoxo-octadecanoyl-[acp] (cpd13413) in ModelSEED biochemistry

formula C18H21O8RS, charge 0, mass 398.0; SMILES *SC(=O)CC(=O)CC(=O)CC(=O)CC(=O)CC(=O)CC(=O)CC(=O)CCC

KEGG C12350

Formed in:
- 7 Malonyl-CoA + Butyryl-CoA <=> 7 CoA + 7 CO2 + 3,5,7,9,11,13,15-Heptaoxo-octadecanoyl-[acp] (rxn07127, EC 2.3.1.-)
- 7 Malonyl-CoA + Butyryl-CoA + ACP <=> 7 CoA + 7 CO2 + 3,5,7,9,11,13,15-Heptaoxo-octadecanoyl-[acp] (rxn39740)
Consumed in:
- NADH + H+ + 3,5,7,9,11,13,15-Heptaoxo-octadecanoyl-[acp] <=> NAD + 3,5,7,11,13,15-Heptaoxo-9-hydroxy-octadecanoyl-[acp] (rxn07130)